OptFlux repository model iOD907: Glycine, serine and threonine metabolism and Porphyrin and chlorophyll metabolism
Organism: Kluyveromyces lactis NRRL Y-1140
1 reaction and 1 gene.

1. R00830 C4 (Succinyl-CoA+Glycine=>5-Aminolevulinate+CoA+CO2) (00754), EC 2.3.1.37
   C00091 Succinyl-CoA + C00037 Glycine -> C00010 CoA + C00011 CO2 + C00430 5-Aminolevulinate  (mitochondrial)
   Genes: HEM1_KLLA0C15059g
   KEGG R00830